UME6 regulon (part 1 of 2)
Candida albicans SC5314, YEASTRACT+

Systematic name: C1_06280C_A
Product: Zn(II)2Cys6 transcription factor UME6
Targets: 3185 genes: 0 with DNA binding evidence, 3185 with expression evidence, 0 with both
Sign: positive means that the factor raises the gene's expression

Microarray analysis - wt vs TF mutant (indirect evidence; PMID 18216277). Strain SC5314. Condition: Serum (37oC). Genes negatively regulated (3):
HYR1, NRG1, SAP4

Northern blot - wt vs TF mutant (indirect evidence; PMID 19054126). Strain SC5314. Condition: Serum (37oC). Genes positively regulated (5):
ALS3, ECE1, HGC1, HWP1, HYR1

Northern blot - wt vs TF mutant (indirect evidence; PMID 19054126). Strain SC5314. Condition: Control. Genes positively regulated (7):
ECE1, HGC1, HWP1, HYR1, PHR1, RBT1, RBT4

Northern blot - wt vs TF mutant (indirect evidence; PMID 19054126). Strain SC5314. Condition: Doxycycline. Genes negatively regulated (1):
HGC1

Northern blot - wt vs TF mutant (indirect evidence; PMID 20656912). Strain SC5314. Condition: Serum (37oC). Genes positively regulated (1):
HGC1

Microarray analysis - wt vs TF overexpression (indirect evidence; PMID 21512583). Strain SC5314. Condition: Growth on plastic surface. Genes negatively regulated (6):
ALS4, C1_04350C_A, IFH1, IFI3, RTT101, UGA33

Microarray analysis - wt vs TF overexpression (indirect evidence; PMID 21512583). Strain SC5314. Condition: Growth on plastic surface. Genes positively regulated (6):
NUM11, C7_03500W_A, CR_00820C_A, FMA1, OPT4, TLO34

Northern blot - wt vs TF overexpression (indirect evidence; PMID 23223035). Strain SC5314. Condition: Control. Genes positively regulated (10):
ALS3, ECE1, EFG1, HGC1, HWP1, HYR1, PHR1, RBT1, RBT4, SUN41

NanoString wt vs TF mutant (indirect evidence; PMID 27935965). Strain SC5314. Condition: YPD growth, 37.C. Genes positively regulated (4):
ALS3, ECE1, HWP1, IHD1

NanoString wt vs TF mutant (indirect evidence; PMID 27935965). Strain SC5314. Condition: YPD growth, 37.C, 4h. Genes positively regulated (4):
ALS3, ECE1, HWP1, IHD1

Northern blot - wt vs TF overexpression (indirect evidence; PMID 28289726). Strain SC5314. Condition: YEP growth. Genes positively regulated (3):
ECE1, HGC1, HWP1

Northern blot - wt vs TF mutant (indirect evidence; PMID 28803909). Strain SC5314. Condition: SD repressing medium and incubated at 30.C for 11 h. Genes positively regulated (2):
HGC1, HWP1

Northern blot - wt vs TF mutant (indirect evidence; PMID 28803909). Strain BWP17. Condition: MC repressing medium at 30.C for 11h. Genes positively regulated (2):
HGC1, HWP1

RNA-seq - wt vs TF mutant (indirect evidence; PMID 30870623). Strain SN250. Condition: Hyphal growth (YPD + 10% serum at 37.C). Genes negatively regulated (9):
C6_02430W_A, C7_01170C_A, ENG1, NRG1, PDE1, SCW11, SOU1, TBF1, WOR4

RNA-seq - wt vs TF mutant (indirect evidence; PMID 30870623). Strain SN250. Condition: Murine model large intestine colonization for 10 days. Genes negatively regulated (3):
FCR1, MNN4, NUP

NanoString wt vs TF mutant (indirect evidence; PMID 31116789). Strain SC5314. Condition: Hyphal growth (RPMI + 10% serum at 37°C for 4 hours). Genes negatively regulated (12):
ALS1, ALS4, AOX2, C2_07630C_A, C6_03370W_A, IFD6, MAE1, NRG1, RBT1, ROB1, TYE7, YWP1

NanoString wt vs TF mutant (indirect evidence; PMID 31116789). Strain P76067. Condition: Hyphal growth (RPMI + 10% serum at 37°C for 4 hours). Genes negatively regulated (10):
ALS2, C6_04420W_A, CHT3, ENA21, GPD2, PGA13, PIR1, RBR2, RTA3, SCW11

NanoString wt vs TF mutant (indirect evidence; PMID 31116789). Strain P76067. Condition: Hyphal growth (RPMI + 10% serum at 37°C for 4 hours). Genes positively regulated (9):
ALS3, DDR48, ECE1, HWP1, KIP4, PRA1, SAP5, SAP6, ZRT101

NanoString wt vs TF mutant (indirect evidence; PMID 31116789). Strain P7055. Condition: Hyphal growth (RPMI + 10% serum at 37°C for 4 hours). Genes negatively regulated (14):
C1_11320C_A, CUP9, FBP1, FDH1, GAP2, PCK1, PGA17, PGA25, PGA53, PHO89, SAP2, SOD4, SOD6, TEC1

NanoString wt vs TF mutant (indirect evidence; PMID 31116789). Strain P7055. Condition: Hyphal growth (RPMI + 10% serum at 37°C for 4 hours). Genes positively regulated (3):
C3_01540W_A, ECM331, SOD5

NanoString wt vs TF mutant (indirect evidence; PMID 31116789). Strain SC5314. Condition: Hyphal growth (RPMI + 10% serum at 37°C for 4 hours). Genes positively regulated (6):
CHT2, HYR1, IRO1, KRE1, PGA34, SCW4

NanoString wt vs TF mutant (indirect evidence; PMID 31116789). Strain P87. Condition: Hyphal growth (RPMI + 10% serum at 37°C for 4 hours). Genes positively regulated (2):
RBR1, SAP4

NanoString wt vs TF mutant (indirect evidence; PMID 31116789). Strain P75010. Condition: Hyphal growth (RPMI + 10% serum at 37°C for 4 hours). Genes negatively regulated (2):
SIT1, STF2

RT-PCR – WT vs TF mutant (indirect evidence; PMID 33780439). Strain SN250. Condition: RPMI medium at 37.C, pH 7.0, 90 mins. Genes positively regulated (1):
HWP1

RT-PCR - wt vs TF mutant (indirect evidence; PMID 33780439). Strain SN250. Condition: RPMI medium at 37.C, pH 7.0, 90 mins. Genes positively regulated (1):
HWP1

Microarray analysis - TF Over-expression vs WT (indirect evidence; PMID 21512583). Strain M1315. Condition: Grown on plastic in RPMI1640 medium at 37°C, 5% CO2 for 12h. eed1Δ + pTET-UME6 vs eed1Δ . Genes negatively regulated (244):
ADE1, ADE13, AIP2, ALK8, ALO1, ALR1, ALS2, APG7, AQY1, ATC1, BMS1, BUD31, BUR2, C1_00270W_A, C1_00880W_A, GEM1, C1_01220C_A, NRI2, C1_01850C_A, C1_02330C_A, C1_02830W_A, C1_03050W_A, C1_03360W_A, C1_03430W_A, C1_03830C_A,
REC8, C1_05360C_A, C1_05540C_A, C1_05660C_A, C1_06200W_A, C1_06350W_A, C1_06670W_A, C1_09000W_A, C1_09700W_A, C1_09710C_A, C1_10330C_A, C1_11200W_A, C1_12350W_A, C1_12720C_A, C1_13250W_A, AEP3, C1_14550C_A, C2_02490C_A, C2_02630W_A, C2_03110W_A, C2_03760C_A, C2_03910C_A, C2_04080W_A, C2_04130W_A, C2_05050C_A,
C2_05080C_A, C2_05410W_A, C2_06930C_A, C2_06990W_A, C2_07020C_A, C2_07240C_A, C2_07630C_A, C2_08650W_A, C2_08660C_A, C2_08700C_A, C2_09570C_A, COE1, C2_09820W_A, C2_10020C_A, C2_10810W_A, C3_00150W_A, C3_01560W_A, C3_01780C_A, C3_02020W_A, C3_02060W_A, C3_02580C_A, C3_03020W_A, C3_03510C_A, C3_03980C_A, C3_04370C_A,
C3_05800W_A, C3_05860C_A, C3_06040W_A, C3_06830C_A, C3_07100C_A, RAD4, C4_02190C_A, C4_02520C_A, C4_02850W_A, C4_03170W_A, C4_03720C_A, C4_03830W_A, C4_04240C_A, C4_04720W_A, C4_05180C_A, C4_05400C_A, C4_05590W_A, C4_05730W_A, C4_05850C_A, C4_06790W_A, C4_07010C_A, C4_07020C_A, C4_07040W_A, C5_00100C_A, C5_00780C_A,
C5_01260W_A, C5_01430C_A, C5_02060W_A, C5_02280C_A, OPY1, C5_02680W_A, C5_03640W_A, C5_03910C_A, C5_04620C_A, C5_04980W_A, C5_05070W_A, C6_00090W_A, C6_01090C_A, C6_01620W_A, CMI1, C6_02530C_A, C6_02940C_A, C7_00330C_A, C7_00590W_A, C7_00680W_A, C7_01030C_A, C7_01280C_A, FMP28, C7_01670W_A, C7_02100W_A,
C7_03140W_A, C7_03640C_A, C7_03840W_A, CAR1, CAR2, CCC2, CDC46, CDC54, CFL1, CIC1, CIRT4B, CR_00420W_A, CR_01380W_A, CR_01560W_A, CR_02030C_A, CR_02120C_A, CR_03440W_A, CR_03710C_A, TAF12L, CR_03960C_A, CR_04170W_A, CR_04240C_A, CR_06680C_A, CR_06690C_A, CR_06820W_A,
CR_08290W_A, CR_08670C_A, CR_09140C_A, CR_09410W_A, CR_09490W_A, CR_09670C_A, CR_09700W_A, CR_10000C_A, CR_10280W_A, CSP37, DAK2, DBP7, ECM14, ENA21, FCR1, FMP45, FRE30, FRE9, FTH2, FTR1, GAP5, GCA1, GCD1, GYP8, HBR3,
HCA4, HOS1, HSP90, IFE1, KRR1, LIP6, LKH1, LYP1, MAL2, MAS1, MCM3, MED14, MEX67, MNN1, MSN4, MSU1, NEP1, NOC2, NOG1, NOP1, NPR1, OFD1, ORF298, PCL7, PDC2,
PET127, PHO86, PNC1, PUS7, PUT3, RAD2, RBR3, RFX1, RHD1, RIB3, RIM20, RIM9, RPA135, RPD3, RPL17B, RPL29, RPL30, RPL42, RPN4, RRP6, RRP8, RSM22, RVB2, SAP99, SDH4,
SHM2, SIM1, SMM1, SOU1, SPA2, SPT10, TFS1, TIF34, TRM2, UTP13, UTP21, UTP5, VID21, WH11, XUT1, XYL2, YVH1, tN(GUU)5mt, tT(UGU)3mt

Microarray analysis - TF Over-expression vs WT (indirect evidence; PMID 21512583). Strain M1315. Condition: Grown on plastic in RPMI1640 medium at 37°C, 5% CO2 for 12h. eed1Δ + pTET-UME6 vs eed1Δ . Genes positively regulated (290):
ALG7, ALT1, ARC1, ARC15, ARF2, ARF3, ARG1, ARP1, ATP16, AVT1, BGL2, BIO2, C1_00830W_A, C1_01090C_A, C1_01300W_A, C1_01620C_A, C1_02220C_A, C1_02690C_A, PMP5, C1_02890C_A, C1_03180W_A, C1_03260W_A, C1_03870C_A, C1_04430C_A, C1_04490W_A,
C1_05150C_A, C1_05320C_A, C1_05490C_A, C1_05740C_A, C1_05900W_A, C1_05920W_A, C1_06270W_A, C1_08140W_A, C1_08340C_A, C1_08680C_A, C1_08690W_A, C1_08840W_A, C1_10960W_A, C1_11730W_A, C1_12250C_A, C1_12570C_A, C1_14200W_A, C2_00390C_A, C2_00600C_A, VPS54, C2_01190C_A, C2_02870W_A, C2_04440W_A, ECS2, C2_05750W_A,
C2_05760C_A, C2_06270W_A, C2_06320W_A, C2_06490W_A, C2_06530W_A, C2_06570C_A, C2_06740W_A, C2_07140W_A, C2_07220W_A, C2_07390C_A, C2_07650C_A, C2_08100W_A, C2_09050C_A, C2_09620W_A, C2_09760W_A, C2_10630W_A, C3_00520W_A, C3_01800C_A, C3_01940C_A, C3_02910W_A, C3_04120C_A, C3_05060W_A, C3_05250C_A, C3_06260C_A, C3_06410C_A,
C3_07850W_A, C4_00070C_A, C4_00080C_A, C4_00410W_A, C4_00710W_A, C4_01840C_A, C4_01860C_A, GPI14, C4_02240C_A, C4_02860W_A, C4_03410W_A, C4_04200C_A, C4_04280C_A, C4_04440W_A, C4_05360C_A, C4_05900C_A, CCJ1, C4_06910W_A, C4_07140W_A, C5_00080C_A, C5_00090C_A, C5_00150C_A, C5_00160W_A, C5_01070C_A, C5_01440C_A,
C5_01960C_A, SRG1, C5_03000C_A, C5_03520W_A, C5_03930C_A, C5_05460C_A, C6_00400C_A, C6_00660C_A, C6_01400W_A, C6_01880W_A, C6_02210W_A, C6_02330W_A, C6_03260W_A, C6_03310W_A, C6_03820C_A, C7_00140C_A, C7_00350C_A, KEX1, C7_01040C_A, C7_01500W_A, C7_01610W_A, C7_02420C_A, C7_02660C_A, C7_03350C_A, C7_03410C_A,
C7_03890C_A, C7_03970C_A, CDC10, CDC11, CDC28, CDC3, CDC42, CDC43, CDR2, CHS2, CHT2, CIP1, CLA4, CMP1, COX13, CPA1, CPA2, CRH11, CR_00990W_A, CR_01720W_A, CR_02300C_A, CR_03160W_A, CR_04330W_A, CR_05760C_A, CR_06040W_A,
CR_06310W_A, CR_07700W_A, CR_07760W_A, CR_08550W_A, UBC9, CR_08610W_A, STU2, CR_09930W_A, CR_10020C_A, CR_10800C_A, CSO99, CTA24, CYB5, CYC1, DAP1, DCK1, DCK2, DFI1, DPM1, DPP3, DUT1, ECE1, ECM33, ERG1, ERG251,
ERG27, ERG8, ERP5, ERV25, ERV46, ESS1, EXG2, EXO70, FAT1, FGR38, FRE10, GDH3, GFA1, GPX2, GRP2, GSH2, GUK1, HEX1, HGC1, HGT18, HYR1, IDI1, IFM3, INP51, IQG1,
IRS4, ITR1, KAR2, KIP4, LEM3, LIG1, LRG1, LSP1, MAK16, MET3, MIF2, MKK2, MLC1, MNN4, MOB1, MRF1, MRV2, MVB12, MYO2, NAT4, NGT1, PDR17, PDX3, PEP1, PEX2,
PFY1, PGA13, PGA54, PHO13, PLB5, PMI1, PMS1, PPT1, PRC2, PRO1, PRX1, PSA2, PTC4, PTP1, PTP3, QCR9, RAD57, RAS2, RAX2, RCH1, REV3, RHR2, RIM1, RTG3, RVS161,
RVS167, SAP6, SAP9, SAS2, SCL1, SEC22, SEC23, SEH1, SFL2, SGT1, SKP1, SOD5, SOL1, SPT20, SRB1, SUN41, SUR2, TEM1, TFC4, TGL99, THI13, TOS1, TPM2, TUB2, TUS1,
UGP1, UME6, URA6, VAM3, VPS21, YCP4, YIM1, YMC2, YPT7, YPT72, YTA6, ZCF11, ZCF14, ZCF8, CR_01860W_A

RNA-seq analysis - WT vs TF Deletion (indirect evidence; PMID 30870623). Strain SN250. Condition: Grown in a YPD medium with 10% serum at 37ºC. Transcription factor gene deletion. Genes negatively regulated (962):
AAH1, ABP140, ABZ1, ADAEC, ADE1, ADE12, ADE4, ADE5,7, ADE6, ADH5, AFG3, VIP1, AGP2, AGP3, AHA1, AHP1, ALS2, ALS4, ALS5, ALS6, ANP1, APA2, APN2, APR1, APT1,
ARA1, ARE2, ARG1, ARG11, ARG3, ARG5,6, ARG8, ARO10, ARO80, ARP4, ARX1, ASG7, ATS1, AUR1, BAT21, BMS1, BUD22, BUD23, C1_00100C_A, C1_00540C_A, C1_00810W_A, C1_01150C_A, C1_01160C_A, C1_01680C_A, C1_01820C_A,
C1_02220C_A, C1_02450C_A, C1_02830W_A, C1_02850W_A, C1_03280W_A, C1_03830C_A, C1_03840W_A, C1_03870C_A, NUE2, C1_04040C_A, C1_04370C_A, C1_04510W_A, C1_04600C_A, C1_04700C_A, C1_04710C_A, C1_04720W_A, C1_05210C_A, C1_05270C_A, C1_05330C_A, C1_06340W_A, C1_06400C_A, C1_06440C_A, C1_06560W_A, C1_06760C_A, C1_06820W_A,
C1_06840C_A, C1_07660W_A, C1_07790C_A, C1_07950C_A, C1_08240C_A, C1_08470W_A, C1_08630W_A, C1_08770W_A, C1_08840W_A, PPR13, C1_08920W_A, C1_09040C_A, C1_09320C_A, C1_09330W_A, C1_09390W_A, C1_09520C_A, C1_09540W_A, C1_09570W_A, C1_09710C_A, C1_09810W_A, C1_10250C_A, C1_10340W_A, C1_10410W_A, C1_10440W_A, C1_10580C_A,
C1_10880W_A, C1_10950C_A, C1_10970W_A, C1_11000C_A, C1_11080W_A, C1_11410C_A, C1_11560C_A, CWP419, C1_12240C_A, C1_12350W_A, C1_12440W_A, C1_12570C_A, C1_12670C_A, C1_12680W_A, C1_12750C_A, C1_12760W_A, C1_13010W_A, C1_13130C_A, C1_13190W_A, C1_13260W_A, C1_13380W_A, C1_13820C_A, C1_14030W_A, C1_14080W_A, C1_14090W_A,
AEP3, C1_14470W_A, C1_14630C_A, C2_00180C_A, C2_00410C_A, C2_00650W_A, C2_00700W_A, C2_00810C_A, C2_00840W_A, C2_01030W_A, C2_01060C_A, C2_01070W_A, C2_01160W_A, C2_01220W_A, C2_01240C_A, RPN9, NRI1, C2_01630W_A, C2_01740C_A, C2_01820C_A, C2_02040W_A, C2_02090W_A, C2_02120W_A, C2_02270C_A, C2_02280W_A,
C2_02490C_A, C2_02540W_A, C2_02580W_A, C2_02630W_A, C2_02710C_A, C2_02820C_A, C2_02930C_A, C2_02960C_A, C2_03170W_A, C2_03360W_A, C2_03410W_A, C2_03450W_A, C2_03550C_A, C2_03560C_A, C2_03700W_A, SMX2, C2_04080W_A, C2_04110W_A, C2_04120C_A, C2_04160W_A, CWR1, TIF33, C2_04570W_A, C2_04700C_A, C2_04790C_A,
C2_04820W_A, C2_04830W_A, C2_04960C_A, C2_05080C_A, C2_05160C_A, C2_05170W_A, C2_05220C_A, C2_05270W_A, C2_05300C_A, C2_05380W_A, C2_05520W_A, SNP1, C2_05670C_A, C2_05750W_A, C2_05830C_A, C2_05840W_A, C2_06040C_A, C2_06200C_A, C2_06230W_A, C2_06430C_A, C2_06480W_A, C2_06520C_A, C2_06530W_A, C2_06650C_A, C2_06660W_A,
C2_07000W_A, C2_07020C_A, C2_07030C_A, C2_07360W_A, C2_07440C_A, C2_07610C_A, C2_07680W_A, C2_07800W_A, C2_08320C_A, C2_08530C_A, C2_08840W_A, C2_08850C_A, FPK1, C2_09110C_A, C2_09160W_A, PPR11, C2_09480W_A, C2_09500W_A, C2_09510C_A, C2_09590C_A, C2_09610W_A, C2_09660W_A, C2_09670C_A, COE1, C2_09920W_A,
PPR7, C2_10160W_A, C2_10740C_A, ORC2, C2_10810W_A, C3_00300W_A, C3_00420W_A, C3_00450C_A, C3_00660W_A, C3_01430W_A, C3_01560W_A, C3_01680C_A, C3_01690W_A, C3_01850W_A, C3_02020W_A, C3_02040C_A, C3_02140C_A, C3_02180C_A, C3_02840W_A, C3_03190C_A, C3_03560W_A, PHB12, C3_03670W_A, C3_03680W_A, C3_04230W_A,
C3_04370C_A, SNU13, C3_05140C_A, C3_05160C_A, C3_05250C_A, C3_05300C_A, C3_05800W_A, C3_05950W_A, C3_06050C_A, C3_06110C_A, C3_06140W_A, C3_06160C_A, C3_06280W_A, C3_06390W_A, C3_06530W_A, C3_06540C_A, C3_06760W_A, C3_07100C_A, C3_07280C_A, C3_07290W_A, C3_07390C_A, C3_07400W_A, C3_07430W_A, C3_07490W_A, C3_07550C_A,
C3_07590W_A, C3_07600W_A, C3_07650C_A, RAD4, C3_07690C_A, C3_07700W_A, C3_07800C_A, C3_07900C_A, C3_07910W_A, C3_07920W_A, C4_00060W_A, C4_00460C_A, C4_00470C_A, C4_00490W_A, C4_00530C_A, C4_00690C_A, C4_00810C_A, C4_00820W_A, C4_00940W_A, C4_01120C_A, C4_01140C_A, C4_01500W_A, C4_01560C_A, TAP42, C4_01730C_A,
C4_01820C_A, C4_01930C_A, C4_02260C_A, C4_02740W_A, C4_02920W_A, C4_03050C_A, C4_03140C_A, C4_03150W_A, C4_03190W_A, AIF1, C4_03370C_A, C4_03410W_A, C4_03700W_A, C4_03730C_A, C4_03740W_A, C4_03780C_A, C4_03830W_A, C4_03960W_A, C4_04110W_A, C4_04130W_A, C4_04140W_A, C4_04500C_A, C4_04510W_A, C4_04720W_A, C4_04810C_A,
C4_04820C_A, C4_04860W_A, C4_04870C_A, C4_05010W_A, C4_05180C_A, C4_05230C_A, C4_05330C_A, C4_05360C_A, C4_05590W_A, C4_05650W_A, C4_05970W_A, C4_06210C_A, C4_06680C_A, C4_06710W_A, C4_06740C_A, C4_06790W_A, C4_07130W_A, C4_07140W_A, C4_07150W_A, C5_00090C_A, C5_00100C_A, C5_00140C_A, C5_00250C_A, C5_00260W_A, C5_00550C_A,
C5_00820W_A, C5_00850C_A, C5_01110W_A, PPR4, C5_01420W_A, C5_01430C_A, C5_01560C_A, C5_01610W_A, C5_01710C_A, C5_01730W_A, C5_02010C_A, C5_02110W_A, C5_02280C_A, BUD32, C5_02590C_A, C5_02640W_A, C5_02740W_A, C5_03410C_A, C5_03470C_A, C5_03490C_A, C5_03510C_A, C5_03630C_A, C5_03840W_A, C5_03920C_A, C5_04030W_A,
C5_04290C_A, C5_04530W_A, C5_04840C_A, C5_04910W_A, C5_05070W_A, C5_05140W_A, C5_05200C_A, C5_05250C_A, C5_05340W_A, C5_05440C_A, C6_00190W_A, C6_00290W_A, OCT1, C6_00390W_A, C6_00550W_A, C6_00560W_A, C6_00690W_A, C6_00760W_A, C6_00800C_A, C6_00900C_A, C6_00940C_A, AEP1, C6_01040C_A, C6_01050W_A, C6_01350W_A,
C6_01420C_A, C6_01550C_A, C6_01590W_A, C6_01890C_A, C6_01980C_A, C6_02030C_A, C6_02230W_A, C6_02280W_A, C6_02290C_A, C6_02350C_A, C6_02380W_A, C6_02420W_A, C6_02460C_A, C6_02650C_A, C6_02690C_A, C6_03110C_A, C6_03180C_A, EMF1, C6_03210C_A, C6_03220W_A, C6_03290W_A, C6_03380W_A, C6_03390W_A, C6_03440W_A, C6_03460W_A,
C6_03470W_A, C6_03590C_A, C6_03620C_A, C6_03730C_A, C6_03800C_A, C6_04060W_A, C6_04080W_A, C6_04300W_A, C6_04510C_A, C6_04530C_A, C7_00010C_A, C7_00330C_A, C7_00490C_A, C7_00850W_A, C7_01430C_A, C7_01610W_A, C7_01660C_A, C7_01670W_A, C7_01680C_A, C7_01880C_A, C7_02120C_A, C7_02140W_A, C7_02220C_A, C7_02340C_A, C7_02600C_A,
C7_03000C_A, C7_03040W_A, C7_03200C_A, C7_03380W_A, C7_03400C_A, C7_03590C_A, C7_03820C_A, C7_03850W_A, C7_03880C_A, C7_04090C_A, C7_04280C_A, SYF2, C7_04320W_A, CAN1, CAN2, CAS5, CDC19, CDS1, CEM1, CHA1, CHT3, CIC1, CIRT4B, CKA2, CLN3,
CMK1, CNS1, CNT, COQ5, COX11, COX15, COX19, CPA1, CPA2, CPP1, CR_00270C_A, CR_00280C_A, CR_00490W_A, CR_00570W_A, CR_00670C_A, PRP40, CR_01100C_A, CR_01260W_A, CR_01410C_A, CR_01440C_A, CR_01550C_A, CR_01600C_A, CR_01780W_A, CR_01950W_A, CR_02030C_A,
CR_02410W_A, CR_02420W_A, CR_02550C_A, CR_02590C_A, CR_02890C_A, MRP21, DOM34, CR_03120W_A, CR_03200C_A, CR_03230W_A, VHT1, CR_03310C_A, CR_03320C_A, CR_03350C_A, CR_03360W_A, CR_03400W_A, CR_03460W_A, CR_03470W_A, CR_03540W_A, CR_03660C_A, CR_03760W_A, CR_03860C_A, CR_03870W_A, TAF12L, CR_03940W_A,
CR_03950W_A, CR_04110W_A, CR_04140W_A, CR_04160C_A, CR_04170W_A, CR_04240C_A, CR_04500C_A, CR_04580W_A, CR_04760C_A, CR_04860C_A, CR_04920W_A, CR_04940W_A, CR_05330W_A, CR_05440W_A, CR_05550C_A, CR_05700C_A, CR_05910W_A, CR_05970C_A, CR_06230W_A, CR_06330C_A, CR_06450W_A, CR_06530W_A, CR_06550C_A, CR_06650C_A, CR_06680C_A,
CR_06840W_A, CR_07020W_A, CR_07030C_A, CR_07310W_A, CR_07320C_A, CR_07670W_A, DBP6, CR_07760W_A, CR_08270W_A, CR_08280W_A, CR_08290W_A, CR_08410W_A, CR_08500W_A, CR_08580C_A, CR_08940W_A, CR_09110C_A, CR_09140C_A, CR_09240C_A, CR_09310W_A, CR_09510C_A, CR_09610C_A, CR_09620C_A, CR_09640C_A, CR_09660W_A, CR_09740W_A,
CR_09800C_A, CR_09990W_A, CR_10260W_A, CR_10410C_A, CR_10420W_A, CR_10470C_A, VPS3, CR_10630W_A, CSM1, CR_10760C_A, CSI2, CSP37, CTA3, CTA8, CUP2, CWC22, CYB2, CYC1, CYC3, CYM1, CYP1, CYS3, DAC1, DAG7, DAO2,
DAP1, DBP2, DBP3, DBP7, DBP8, DED1, DIM1, DIP2, DLD1, DLD2, DNM1, DOT4, DOT6, DPB2, DRS1, DSE1, EAF7, ECM1, ECM29, ECM3, ECM42, ELF1, ENP1, ENP2, ERB1,
ERD1, ERG1, ERG11, ERG2, ERG24, ERG25, ERG251, ERG26, ERG28, ERG3, ERG5, ERG6, ERV1, FAD2, FAD3, FAL1, FBA1, FCY2, FCY21, FGR17, FGR41, FGR50, FHL1, FTH2, GAP1,
GAP5, GCS1, GDA1, GDS1, GIS2, GLC3, GLN1, GLN3, GNP3, GPD1, GPD2, GPM1, GRF10, GUT2, GYP8, GZF3, HBR3, HCA4, HEM3, HGH1, HGT7, HGT8, HIT1, HMX1, BIO5,
HOS3, HRK1, HRQ2, HSP104, HSP12, HSP21, HSP60, HSP70, HSP78, HSX11, HXK2, IFD6, IMP4, JIP5, KNS1, KRE30, KRR1, KTI12, LAB5, LAC1, LAG1, LAS1, LEM3, LEU3, LSM6,
LTV1, LYS144, MAK16, MAK21, MAM33, MAS1, MAS2, MCR1, MSC7, MCU1, MDJ2, MDL2, MEF2, MEP1, MEX67, MGE1, MIA40, MIG1, MIT1, MNN1, MNN22, MNN23, MPP10, MRP2, MRP20,
MRPL19, MRPL3, MRPL33, MRPL40, MRPL6, MRPL8, MRPS9, MRR2, MRS2, MRS7, MRT4, MRV8, MSF1, MSH3, MSM1, MSN4, MSS116, MSS51, MST1, MSU1, MTG1, MTG2, MTM1, MTR10, MTR2,
MUP1, NAM2, NAN1, NAP1, NAT2, NAT5, NCB2, NCE103, NCP1, NCS2, NDT80, NIP7, NMD3, NOC2, NOC4, NOG1, NOG2, NOP1, NOP13, NOP14, NOP15, NOP4, NOP6, NOP8, NOT4,
NPL3, NSA1, NSA2, NSP1, NUP84, OCA1, OFD1, OPT8, OSM2, PAD1, PAM18, PAN6, PAP1, PDA1, PDB1, PDC11, PDE2, PDR16, PES1, PET127, PGA10, PGA45, PGA53, PGA62, PGI1,
PGK1, PHB2, PHO81, PHO89, PHO91, PIM1, POL5, POP2, POP3, POP4, POS5, PRE1, PRE8, PRP3, PRP39, PRP42, PRS, PRS1, PRS5, PST3, PTC2, PUF3, PUS4, PUS7, PWP2,
PYC2, QDR1, QDR2, RAD23, RAD32, RAS2, RAT1, RBE1, RBR2, RCH1, RCK2, RCL1, REI1, REX2, RFX1, RHR2, RIM2, RIO2, RIT1, RIX7, RLP24, RMS1, RNR3, ROD1, RPB8,
RPC31, RPC40, RPC53, RPD3, RPF1, RPF2, RPL7, RPN1, RPN4, RPO41, RPP1, RPS27A, RPT4, RRN11, RRP15, RRP42, RRP6, RRP8, RRP9, RRS1, RSM22, RTG3, RXT3, SAC3, SAC6,
SAM37, SAS10, SCH9, SCO1, SCP1, SDA1, SEC14, SET2, SET3, SET6, SFL1, SFP1, SGD1, SHM2, SIM1, SIT4, SKI3, SLD1, SLP2, SMM1, SOD2, SOF1, SOL3, SPB1, SPB4,
SPR28, SSC1, SSF1, SSP96, SSU72, SSU81, STE3, STP4, SUI1, SUR2, SUV3, TAZ1, TFC4, TFS1, THI4, TIF4631, TIF5, TIM17, TIM21, TIM23, TOP1, TPK1, TPO5, TPS3, TRY6,
TSR1, TYE7, UBC15, UBI4, UGA1, UGA11, UGA3, UPC2, URA1, URA3, URK1, UTP13, UTP15, UTP18, UTP21, UTP22, UTP4, UTP5, UTP8, UTP9, VPS35, VPS51, VRG4, WH11, XKS1,
XOG1, YAH1, YCP4, YDC1, YHM1, YMX6, YOR1, YTM1, ZCF11, ZCF17, ZCF21, ZPR1

RNA-seq analysis - WT vs TF Deletion (indirect evidence; PMID 30870623). Strain SN250. Condition: Grown in YPD medium at 30 °C. Transcription factor gene deletion. Genes negatively regulated (558):
AAT1, AAT21, AAT22, ACS2, ADAEC, ADE13, ADE4, ADE5,7, ADE6, ADO1, ADR1, AFG3, AGC1, AGE1, AGM1, AHR1, ALA1, ALO1, ALR1, ALT1, APL2, ARG1, ARG2, ARO2, ARO3,
ARO4, ARP9, ASG1, ASN1, ATM1, ATP5, AVT4, BEM2, BIO32, BUD2, BUD7, BUL4, NAA25, C1_00700W_A, C1_00880W_A, C1_01530C_A, C1_01680C_A, C1_01820C_A, C1_02040C_A, C1_02320C_A, C1_02440C_A, C1_02490C_A, C1_02730W_A, C1_02830W_A, C1_03790C_A,
C1_04040C_A, C1_04120C_A, C1_04560W_A, C1_04620W_A, NEO1, C1_04640W_A, C1_04780C_A, C1_04970W_A, C1_05160C_A, C1_05360C_A, C1_05380C_A, C1_05630C_A, C1_05650W_A, C1_05930C_A, C1_06500W_A, C1_06670W_A, C1_06760C_A, C1_06800W_A, C1_06910C_A, C1_07220W_A, C1_07400C_A, C1_07490C_A, C1_07590C_A, C1_07790C_A, NUO4,
C1_08860C_A, EFR3, C1_09430W_A, C1_09780C_A, C1_10190W_A, C1_10330C_A, C1_10880W_A, C1_10950C_A, C1_10970W_A, C1_11430W_A, C1_12350W_A, C1_12660W_A, C1_12680W_A, C1_12760W_A, C1_12830C_A, C1_13030C_A, C1_13060C_A, C1_13250W_A, C1_13270W_A, C1_13370W_A, C1_13560W_A, C1_13720W_A, ZMS1, C1_14080W_A, C1_14160W_A,
C2_00400C_A, C2_00590W_A, C2_00600C_A, C2_00810C_A, C2_01070W_A, C2_01160W_A, C2_01220W_A, C2_01230W_A, C2_02050C_A, C2_02120W_A, C2_02290C_A, C2_02310W_A, C2_02520W_A, C2_02540W_A, C2_03000C_A, C2_03550C_A, C2_03560C_A, C2_04080W_A, C2_04160W_A, C2_04380C_A, C2_04400W_A, C2_04570W_A, C2_04790C_A, C2_04820W_A, C2_05160C_A,
C2_05220C_A, C2_05270W_A, C2_05750W_A, C2_05850C_A, SKY2, C2_06780C_A, C2_06800C_A, C2_07860W_A, C2_08180C_A, C2_08650W_A, C2_09050C_A, C2_09110C_A, PPR11, C2_09930W_A, C2_10170C_A, C3_00640W_A, C3_01120W_A, C3_01170W_A, C3_01520C_A, C3_02290W_A, STH1, C3_02690C_A, C3_03370C_A, C3_03470W_A, C3_03540W_A,
C3_04120C_A, C3_04370C_A, C3_05300C_A, C3_05410W_A, RTK1, C3_05460W_A, C3_06630W_A, C3_06740W_A, C3_06760W_A, C3_06800C_A, C3_06830C_A, C3_06970W_A, C3_07030C_A, C3_07460W_A, C3_07600W_A, C4_00710W_A, YPP1, C4_00820W_A, C4_00880W_A, C4_01300W_A, C4_01560C_A, C4_01660W_A, ATG11, C4_02520C_A, C4_02700W_A,
